Cytotoxic mechanisms of TiO2 NPs (Created with Biorender) TiO2 NPs produces cytotoxicity through various mechanisms
Titanium dioxide nanoparticles in oncology: synthesis, application, and challenges. Parth Agarwal, et al. Cell Biol Toxicol. 2026 Apr 17;42(1). PMC13216158, F1

Cytotoxic mechanisms of TiO2 NPs (Created with Biorender) TiO2 NPs produces cytotoxicity through various mechanisms. A ROS generation: When irradiated, TiO2 NPs produces ROS in the form of superoxide anions, hydroxyl radicals, and singlet oxygen that can damage membranes and mitochondria, while leading to fragmentation of DNA, contributing to tumor cell death. B Pathway interference: These NPs can also interrupt EGFR phosphorylation, which results in PI3K/Akt signaling axis inhibition. Subsequently, this causes decreased Bcl-2 expression, Bax and Caspase-9 activation, and elevation of p53 which leads to apoptosis in cancer cells. C Dual role of autophagy: TiO2 NPs are known to cause autophagy through generation of ROS and inhibition of the mTOR complex. Autophagy can produce a protective effect through mitophagy and clearance of ROS which helps in survival of tumor cells. It can also shift towards a cytotoxic role when activated excessively, leading to Bax, Caspase-9, and p53 activation, leading to apoptosis thereby reducing cancer cell survival

Text mining of the figure suggests these Homo sapiens genes: NPS, MTOR, EGFR, BAX
